Rmdn2 (MGI:MGI:2147043)
GO-CAM causal activity model. Organism: Mus musculus.

Annotated activities:
- Rmdn2 has no recorded biological process [GO_REF:0000015]
Other statements:
- Rmdn2 (located in mitochondrion) [PMID 18614015]